# hsa-miR-548as-3p

Organism: Mus musculus
Source: miRTarBase
Content: experimentally tested microRNA to target interactions; genes are those of the organism named

Weak evidence from HITS-CLIP聽, PMID 24038734 (3):
Acbd7 Lhx4 Vsig2
